# Argininosuccinate lyase (argH, b3960, UniProt P11447); also called ASAL, Arginosuccinase

Organism: Escherichia coli K-12 MG1655
EC: 4.3.2.1
Location: Cytoplasm (Probable)
General function: Involved in argininosuccinate lyase activity
Specific function: 2-(N(omega)-L-arginino)succinate = fumarate + L-arginine

## Reactions
L-arginino-succinate <=> L-Arginine + Fumaric acid

## Pathways
Alanine, aspartate and glutamate metabolism (ec00250); Arginine and proline metabolism (ec00330); Metabolic pathways (eco01100)

## Metabolites
Argininosuccinic acid; Fumaric acid; L-Arginine

## Gene Ontology
Function: amidine-lyase activity; argininosuccinate lyase activity; carbon-nitrogen lyase activity; catalytic activity; lyase activity
Process: arginine biosynthetic process; arginine biosynthetic process via ornithine; arginine metabolic process; cellular amino acid and derivative metabolic process; cellular amino acid metabolic process; cellular metabolic process; glutamine family amino acid metabolic process; metabolic process

## References
PMID 8265357, PMID 9278503, PMID 6292860, PMID 16738553, PMID 2851495